beta-6DManHep-(1->3)-beta-D-Fucf-(1->3)-beta-6DManHep-(1->3)-alpha-D-GlcNAc-PP-undecaprenol (cpd47258) in ModelSEED biochemistry

formula C83H137NO26P2, charge -2, mass 1626.934; SMILES CC(=O)N[C@H]1[C@@H](OP(=O)([O-])OP(=O)([O-])OC/C=C(/C)CC/C=C(/C)CC/C=C(/C)CC/C=C(/C)CC/C=C(/C)CC/C=C(/C)CC/C=C(/C)CC/C=C(/C)CC/C=C(\C)CC/C=C(\C)CCC=C(C)C)O[C@H](CO)[C@@H](O)[C@@H]1O[C@@H]1O[C@H](CCO)[C@@H](O)[C@H](O[C@@H]2O[C@@H](C(C)O)[C@H](O[C@@H]3O[C@H](CCO)[C@@H](O)[C@H](O)[C@@H]3O)[C@H]2O)[C@@H]1O; InChIKey BDSXOTWXJVJXMT-AJGGTYMUSA-L

Synonyms: beta-6-deoxy-D-manno-heptosyl-(1->3)-beta-D-fucofuranosyl-(1->3)-beta-6-deoxy-D-manno-heptosyl-(1->3)-N-acetyl-alpha-D-glucosaminyl-diphospho-ditrans,octacis-undecaprenol

MetaCyc CPD-24306

Formed in:
- GDP-6-deoxy-D-manno-heptose + beta-D-Fucf-(1->3)-beta-6DManHep-(1->3)-alpha-D-GlcNAc-PP-undecaprenol <=> GDP + H+ + beta-6DManHep-(1->3)-beta-D-Fucf-(1->3)-beta-6DManHep-(1->3)-alpha-D-GlcNAc-PP-undecaprenol (rxn59947)
Consumed in:
- dTDP-D-beta-fucofuranose + beta-6DManHep-(1->3)-beta-D-Fucf-(1->3)-beta-6DManHep-(1->3)-alpha-D-GlcNAc-PP-undecaprenol <=> H+ + dTDP + beta-D-Fucf-(1->3)-beta-6DManHep-(1->3)-beta-D-Fucf-(1->3)-beta-6DManHep-(1->3)-alpha-D-GlcNAc-PP-undecaprenol (rxn60719)